A lipid-related gene of Homo sapiens (LIPID MAPS Proteome Database).

Function: May play a role in lipid transport protein in Schwann cells. May bind cholesterol.
Similarity: Belongs to the calycin superfamily. Fatty-acid binding protein (FABP) family.
Subcellular Location: Cytoplasm .
Subunit: Monomer.
GO function: cholesterol binding (IDA); fatty acid binding (IDA); transporter activity (IEA)
GO process: membrane organization (IEA)
GO component: cytoplasm (IEA); extracellular vesicular exosome (IDA)
Domains: Calycin; Calycin-like; Cytosolic fatty-acid binding; Lipocalin/cytosolic fatty-acid binding domain

This is PMP2, peripheral myelin protein 2 (Homo sapiens).